ModelSEED model template for mycobacteria. Each reaction is followed by the functional roles that bring it into a model.

ATP + CoA + 4-Chlorobenzoate <=> PPi + AMP + 4-Chlorobenzoyl-CoA (rxn02764; conditional)
NADP + Cl- + 4-Chlorobenzoyl-CoA <=> NADPH + 2,4-Dichlorobenzoyl-CoA (rxn03588; conditional)
ATP + CoA + 2,4-Dichlorobenzoate <=> PPi + AMP + 2,4-Dichlorobenzoyl-CoA (rxn03751; conditional)
NADH + O2 + H+ + 2-Chlorobenzoate <=> NAD + CO2 + Catechol + Cl- (rxn05924; conditional)
NADH + 2-Bromomaleylacetate <=> NAD + HBr + Maleylacetate (rxn07595; conditional)
NADH + O2 + H+ + 2-Fluorobenzoate <=> NAD + 2-Fluorocyclohexadiene-cis,cis-1,2-diol-1-carboxylate (rxn07889; conditional)
NADH + O2 + H+ + 2-Fluorobenzoate <=> NAD + 6-Fluorocyclohexadiene-cis,cis-1,2-diol-1-carboxylate (rxn07890; conditional)
NADH + O2 + H+ + Fluorobenzene <=> NAD + 4-Fluorocyclohexadiene-cis,cis-1,2-diol (rxn07892; conditional)
NAD + 4-Fluorocyclohexadiene-cis,cis-1,2-diol <=> NADH + H+ + 4-Fluorocatechol (rxn07894; conditional)
O2 + 4-Fluorocatechol <=> 2 H+ + 3-Fluoro-cis,cis-muconate (rxn07903; conditional)
  requires: catechol 1,2-dioxygenase (EC 1.13.11.1)
H+ + 3-Fluoro-cis,cis-muconate <=> 4-Fluoromuconolactone (rxn07904; conditional)
H2O + 4-Fluoromuconolactone <=> 2 H+ + F- + Maleylacetate (rxn07909; conditional)
H2O + 4-Fluorobenzoyl-CoA <=> H+ + F- + 4-Hydroxybenzoyl-CoA (rxn07906; conditional)
ATP + CoA + 4-Fluorobenzoate <=> PPi + AMP + 4-Fluorobenzoyl-CoA (rxn07905; conditional)
NADH + O2 + H+ + Fluorobenzene <=> NAD + 1-Fluorocyclohexadiene-cis,cis-1,2-diol (rxn07893; conditional)
1-Fluorocyclohexadiene-cis,cis-1,2-diol <=> H+ + Catechol + F- (rxn07895; gapfilling)
NADH + O2 + H+ + 3-Fluorobenzoate <=> NAD + 3-Fluorocyclohexadiene-cis,cis-1,2-diol-1-carboxylate (rxn07896; conditional)
NAD + 3-Fluorocyclohexadiene-cis,cis-1,2-diol-1-carboxylate <=> NADH + CO2 + 3-Fluorocatechol (rxn07899; conditional)
O2 + 3-Fluorocatechol <=> 2 H+ + 2-Fluoro-cis,cis-muconate (rxn07902; conditional)
  requires: catechol 1,2-dioxygenase (EC 1.13.11.1)
H+ + 2-Fluoro-cis,cis-muconate <=> 5-Fluoromuconolactone (rxn07907; conditional)
H2O + 5-Fluoromuconolactone <=> 2 H+ + F- + Maleylacetate (rxn07908; conditional)
NADH + O2 + H+ + 3-Fluorobenzoate <=> NAD + 5-Fluorocyclohexadiene-cis,cis-1,2-diol-1-carboxylate (rxn07897; conditional)
NAD + 5-Fluorocyclohexadiene-cis,cis-1,2-diol-1-carboxylate <=> NADH + CO2 + 4-Fluorocatechol (rxn07900; conditional)
NADH + O2 + H+ + 4-Fluorobenzoate <=> NAD + 4-Fluorocyclohexadiene-cis,cis-1,2-diol-1-carboxylate (rxn07898; conditional)
NAD + 4-Fluorocyclohexadiene-cis,cis-1,2-diol-1-carboxylate <=> NADH + CO2 + 4-Fluorocatechol (rxn07901; conditional)
2 H2O + H+ + Bromoxynil <=> NH3 + 3,5-Dibromo-4-hydroxybenzoate (rxn03021; conditional)
2 NADPH + O2 + 3 H+ + Bromoxynil <=> H2O + 2 NADP + HCN + 2,6-Dibromohydroquinone (rxn07593; conditional)
H2O + 4-Chlorobenzoyl-CoA <=> H+ + Cl- + 4-Hydroxybenzoyl-CoA (rxn06588; conditional)
H2O + Bromoxynil <=> 3,5-Dibromo-4-hydroxybenzamide (rxn07594; conditional)
H2O + H+ + 3,5-Dibromo-4-hydroxybenzamide <=> NH3 + 3,5-Dibromo-4-hydroxybenzoate (rxn07596; conditional)

These steps belong to the pathway Fluorobenzoate degradation.